KIF2C
Organism: Homo sapiens

Complexes listed under this subunit:
1. KIF2C x5 [PDB; PDB:4ubf]
2. KIF18B, KIF2C [KEGG-MEDICUS]